Regulated entity: H2BC5
Type: protein
Organism: Homo sapiens
Identifier: P58876
Protein name: Histone H2B type 1-D

Curated causal relations that act on it:
1. SLBP (Histone RNA hairpin-binding protein) increases the expression of H2BC5 by translation regulation.
  Evidence (PMID 19155325; Homo sapiens, U2-OS cell): Synthesis of mature histone mRNA requires only a single processing reaction: an endonucleolytic cleavage between a conserved stem-loop and a purine-rich downstream element to form the 3' end. The stem-loop binding protein (SLBP) is required for processing, and following processing, histone mRNA is transported to the cytoplasm, where SLBP participates in translation of the histone mRNA We used radiolabeled probes generated by PCR targeting the open reading frame (ORF) to detect histones H2A, H2B, H3, H4, and H1 and used 7SK snRNA as a loading control (Fig. 2A). The abundance of histone H2A, H2B, H3, and H4 mRNAs is reduced to 37% to 70% of control levels in the SLBP knockdown cells when compared to the C2 control.
2. MSL acetyltransferase (complex: MSL1, MSL3, KAT8, MSL2) down-regulates the activity of H2BC5 by monoubiquitination at Lys35 (KKRKRSRkESYSVYV).
  Evidence (PMID 21726816; Homo sapiens): MSL1/2 ubiquitylates histone H2B on K 34. Importantly, only mono-ubiquitylation of H2B by MSL1/2 was detected in cells (data not shown), suggesting that MSL1/2, like RNF20/RNF40, was mainly a mono-ubiquitylase under physiological conditions.the MOF-MSL complex functions to promote both H4 K16ac and H2B K34ub. H2B K34ub, in turn, promotes H2B K120ub, H3 K4me3 and K79me2 to facilitate transcription elongation.